Organism: Saccharomyces cerevisiae S288C
Assembly: Heterodimer

Components:
zinc(2+) (CHEBI:29105), 1 copy
RAM1 (Protein farnesyltransferase subunit beta, UniProt P22007), 1 copy
RAM2 (Protein farnesyltransferase/geranylgeranyltransferase type-1 subunit alpha, UniProt P29703), 1 copy

EC: 2.5.1.58
Rhea reactions: RHEA:13345
ChEMBL targets: CHEMBL2111393
Evidence: physical interaction evidence used in manual assertion (ECO:0000353); intact:EBI-391110

Complex: Protein farnesyltransferase complex
Complex Portal accession: CPX-1634
Also called: FNTA-FNTB heterodimer; CAAX farnesyltransferase complex; FTase; farnesyl-diphosphate:protein-cysteine farnesyltransferase; FNTA-FNTB complex; RAM1-RAM2 complex; RAM1-RAM2 heterodimer

Catalyzes the transfer of a 15-carbon lipid, the farnesyl moiety, from farnesyl pyrophosphate to a cysteine at the fourth position from the C-terminus of several proteins having the C-terminal sequence Cys-aliphatic-aliphatic-X (CaaX box). The hydrophobic farnesyl moiety aids membrane attachment of the target proteins which include many essential signal transduction proteins, including members of the Ras superfamily. Farnesylation is essential both for normal functioning of these proteins, and for the transforming activity of oncogenic mutants.

Properties: Consists of an alpha subunit is thought to participate in a stable complex with the substrate and a beta subunit that binds the peptide substrate and a zinc ion. A Mg2+ ion is also required for its activity.

Gene Ontology: protein farnesyltransferase activity (GO:0004660); protein farnesyltransferase complex (GO:0005965)